MNXR109919: R05889

Reaction: deacetylisoipecoside = Demethylisoalangiside
Not balanced or not checked.

The same reaction in each source database:
- KEGG R05889: Deacetylisoipecoside <=> Demethylisoalangiside
- ModelSEED rxn04118 (R05889): Deacetylisoipecoside = Demethylisoalangiside
